POLR3E: pathway-derived functional interactions
Reactome functional interaction network. Organism: Homo sapiens.

POLR3E is acted on by [activation] NFIA, NFIB, NFIC, NFIX, SSB.
POLR3E is acted on by [expression control, same complex] POLR3A.
POLR3E is acted on by [expression control] CEBPB.
POLR3E is functionally linked, without direction, to [same complex, shared input] BDP1, BRF1, BRF2, GTF3A, GTF3C1, GTF3C2, GTF3C3, GTF3C4, GTF3C5, GTF3C6, POU2F1, SNAPC1, SNAPC2, SNAPC3, SNAPC4, SNAPC5, TBP, ZNF143.
POLR3E is functionally linked, without direction, to [same complex] CRCP, POLR1C, POLR1D, POLR2E, POLR2F, POLR2H, POLR2K, POLR2L, POLR3B, POLR3C, POLR3D, POLR3F, POLR3G, POLR3GL, POLR3H, POLR3K.